Oxidative Phosphorylation in Trypanosoma cruzi Dm28c
Subsystem of iIS312, a genome-scale metabolic model of Trypanosoma cruzi Dm28c. It holds 8 reactions and 20 genes.

1. NADHdehydrogenase,mitochondrial
   5 H+ [mitochondria] + NADH [mitochondria] + Ubiquinone 6 C39H58O4 [mitochondria] -> 4 H+ [cytosol] + NAD+ [mitochondria] + Ubiquinol 6 C39H60O4 [mitochondria]
   Genes: TCDM_07055

2. NADH dehydrogenase  mitochondrial, EC 1.6.99.3
   H+ + NADH + Ubiquinone 6 C39H58O4 -> NAD+ + Ubiquinol 6 C39H60O4  (mitochondria)
   Genes: TCDM_02932

3. NADH dehydrogenase  cytosolicmitochondrial, EC 1.6.99.3
   H+ [cytosol] + NADH [cytosol] + Ubiquinone 6 C39H58O4 [mitochondria] -> NAD+ [cytosol] + Ubiquinol 6 C39H60O4 [mitochondria]
   Genes: TCDM_02932

4. Alternativeoxidase
   O2 + 2 Ubiquinol 6 C39H60O4 -> 2 H2O + 2 Ubiquinone 6 C39H58O4  (mitochondria)
   Genes: TCDM_02901

5. ATP synthase  mitochondrial, EC 3.6.3.14
   ADP C10H12N5O10P2 [mitochondria] + 3 H+ [cytosol] + Phosphate [mitochondria] -> ATP C10H12N5O13P3 [mitochondria] + H2O [mitochondria] + 2 H+ [mitochondria]
   Genes: (TCDM_02498 or TCDM_04173 or TCDM_08665) and TCDM_03646 and TCDM_04251 and (TCDM_06394 or TCDM_06395 or TCDM_08090) and TCDM_07023 and TCDM_11273 and TCDM_14522

6. Succinate dehydrogenase  ubiquinone 6   mitochondrial, EC 1.3.5.1
   FADH2 + Ubiquinone 6 C39H58O4 <-> FAD + Ubiquinol 6 C39H60O4  (mitochondria)
   Genes: TCDM_06962

7. Ubiquinol-6cytochromecreductase
   2 Ferricytochrome c C42H52FeN8O6S2 [mitochondria] + 1.5 H+ [mitochondria] + Ubiquinol 6 C39H60O4 [mitochondria] -> 2 Ferrocytochrome c C42H53FeN8O6S2 [mitochondria] + 3.5 H+ [cytosol] + Ubiquinone 6 C39H58O4 [mitochondria]
   Genes: TCDM_03402 and TCDM_07981

8. Cytochromecoxidase,mitochondrial
   4 Ferrocytochrome c C42H53FeN8O6S2 [mitochondria] + 10 H+ [mitochondria] + O2 [mitochondria] -> 4 Ferricytochrome c C42H52FeN8O6S2 [mitochondria] + 2 H2O [mitochondria] + 6 H+ [cytosol]
   Genes: (TCDM_00967 or TCDM_05651) and TCDM_05015

Genes: TCDM_07055, TCDM_02932, TCDM_03402, TCDM_07981, TCDM_02901, TCDM_00967, TCDM_05651, TCDM_05015, TCDM_02498, TCDM_04173, TCDM_08665, TCDM_03646, TCDM_04251, TCDM_06394, TCDM_06395, TCDM_08090, TCDM_07023, TCDM_11273, TCDM_14522, TCDM_06962